Organism: Pisum sativum (Garden pea) (Lathyrus oleraceus)

Sub-pathway: S-adenosylmethioninamine from S-adenosyl-L-methionine
Step 1 of 1: S-adenosylmethionine decarboxylase proenzyme, gene SAMDC, UniProt Q43820, EC 4.1.1.50
  S-adenosyl-L-methionine + H(+) = S-adenosyl 3-(methylsulfanyl)propylamine + CO2 [RHEA:15981]
  Cofactors: pyruvate

Pathway: S-adenosylmethioninamine biosynthesis (amine and polyamine biosynthesis) in Pisum sativum (Garden pea) (Lathyrus oleraceus).
